Source: MetaCyc pathway diagram

Processes:
1. 2 a reduced ferredoxin [iron-sulfur] cluster + 2 H+ + O2 + β-carotene => β-cryptoxanthin + H2O + 2 an oxidized ferredoxin [iron-sulfur] cluster
   catalysed by: CrtS; CrtZ; CHYb1; β-ring hydroxylase; CrtR; β-carotene hydroxylase (inhibited by ellipticine)
2. O2 + 2 a reduced ferredoxin [iron-sulfur] cluster + 2 H+ + β-cryptoxanthin => 2 an oxidized ferredoxin [iron-sulfur] cluster + zeaxanthin + H2O
   catalysed by: CrtS; β-carotene hydroxylase (inhibited by ellipticine); β-ring hydroxylase; CrtR; CrtZ; CHYb1
3. 2 A(H2) + 2 O2 + zeaxanthin => 2 A + adonixanthin + 3 H2O
   catalysed by: β-ring carotenoid 4-ketolase; F4798
4. 2 A(H2) + adonixanthin + 2 O2 => 2 A + (3S,3'S)-astaxanthin + 3 H2O
   catalysed by: β-ring carotenoid 4-ketolase; F4798
5. 2 A(H2) + β-carotene + 2 O2 => 3 H2O + 2 A + echinenone
   catalysed by: β-ring carotenoid 4-ketolase; β-carotene ketolase; F4798; β-ring carotenoid 4-ketolase / β-carotene 4-ketolase; CrtO; CrtS
6. A(H2) + O2 + echinenone => H2O + 3-hydroxyechinenone + A
   catalysed by: CrtS
7. 2 A(H2) + 3-hydroxyechinenone + 2 O2 => adonirubin + 2 A + 3 H2O
   catalysed by: CrtS
8. echinenone + 2 O2 + 2 A(H2) => 2 A + 3 H2O + canthaxanthin
   catalysed by: F4798; β-ring carotenoid 4-ketolase / β-carotene 4-ketolase; CrtO; CrtS; β-ring carotenoid 4-ketolase; β-carotene ketolase
9. 2 H+ + O2 + canthaxanthin + 2 a reduced ferredoxin [iron-sulfur] cluster => adonirubin + H2O + 2 an oxidized ferredoxin [iron-sulfur] cluster
   catalysed by: β-carotene hydroxylase (inhibited by ellipticine); CrtS; carotenoid β-ring 4-dehydrogenase
10. O2 + 2 H+ + adonirubin + 2 a reduced ferredoxin [iron-sulfur] cluster => H2O + (3S,3'S)-astaxanthin + 2 an oxidized ferredoxin [iron-sulfur] cluster
   catalysed by: CrtS; β-carotene hydroxylase (inhibited by ellipticine); carotenoid β-ring 4-dehydrogenase

Pathway name: astaxanthin biosynthesis (bacteria, fungi, algae)

Identifier: PWY-5288
